Organism: Homo sapiens

Regulation collected from pathway and interaction resources:
E2F4 (Transcription factor E2F4) regulates transcription of [this gene product] [ENCODE-proximal, HTRIdb; PMID 17531812]
Binding partners, no direction known: NCS1 [HINT, IntAct; PMID 33961781, 32296183]

Intercellular roles and location: intracellular

Target: CEP89
Identifier: Q96ST8
Protein name: Centrosomal protein of 89 kDa